Ortholog: membrane fusion protein, multidrug efflux system
KEGG ortholog K18094
Symbol: mexX, amrA

[Pathways]
  beta-Lactam resistance (map01501)
  Two-component system (map02020)

[Modules]
  Multidrug resistance, efflux pump MexXY-OprM (M00643)

[Functional classification]
  KEGG Orthology (KO) > Brite Hierarchies > Protein families: signaling and cellular processes > Transporters
  KEGG Orthology (KO) > Brite Hierarchies > Protein families: signaling and cellular processes > Antimicrobial resistance genes
  Transporters > Other transporters > Accessory factors involved in transport
  Antimicrobial resistance genes > Gene sets > Multipdrug resistance modules > Multidrug resistance, efflux pump MexXY-OprM

[Genes in model organisms]
  Pseudomonas aeruginosa PAO1: PA2019

[Cross-references]
  COG: COG0845
  TC: 8.A.1 2.A.6.2.21 2.A.6.2.24

[References]
  Muller C et al. A two-component regulatory system interconnects resistance to polymyxins, aminoglycosides, fluoroquinolones, and beta-lactams in Pseudomonas aeruginosa. Antimicrob Agents Chemother 55:1211-21 (2011) doi:10.1128/AAC.01252-10
  Fernandez L and Hancock RE. Adaptive and mutational resistance: role of porins and efflux pumps in drug resistance. Clin Microbiol Rev 25:661-81 (2012) doi:10.1128/CMR.00043-12
  Vettoretti L et al. Efflux unbalance in Pseudomonas aeruginosa isolates from cystic fibrosis patients. Antimicrob Agents Chemother 53:1987-97 (2009) doi:10.1128/AAC.01024-08
  Westbrock-Wadman S et al. Characterization of a Pseudomonas aeruginosa efflux pump contributing to aminoglycoside impermeability. Antimicrob Agents Chemother 43:2975-83 (1999) doi:10.1128/AAC.43.12.2975
